Caption: Gut-brain axis, a multidirectional communication system: Communications take place through the neuroendocrine pathway. While acetylcholine (Ach) promotes smooth muscle contractions, adrenergic neurons can decrease bowel movement. Moreover, stress hormones, mainly glucorticoĩds (Gluc), adrenaline (AD), and noradrenaline (Nor), create a strong suppressive response on the immune system. On the other side, the digestive system can release large amounts of bioactive hormones and molecules in cooperation with the constantly interacting microbiome and immune system. HPA: hypothalamic-pituitary-adrenal axis, GABA: γ-aminobutyric acid, CCK: cholecystokinin.
Paper: Microbiota, IgA and Multiple Sclerosis. Léo Boussamet, et al. Microorganisms. 2022 Mar;10(3):617. PMC8954136, F1
Pathway figure: Microbiota, IgA and Multiple Sclerosis
